A compound

## Properties
Formula: C19H15ClN2O2
Exact mass: 338.0822
Mol weight: 338.7876

## Classification
Pesticides > Pesticides > Plant growth regulators > Others

Name of this compound: Inabenfide
KEGG compound C10942

## Cross-references
CAS: 82211-24-3
PubChem: 13125
ChEBI: 5887
NIKKAJI: J261.918K
